A compound

[Properties]
Formula: Ca(H2PO4)2
Exact mass: 233.9007
Mol weight: 234.05

This compound is Monobasic calcium phosphate.
KEGG compound C13556
Also called: Calcium biphosphate; Monocalcium phosphate

[Cross-references]
CAS: 7758-23-8
PubChem: 853919
ChEBI: 35433
NIKKAJI: J202.844A J399.761H
